Organism: Shigella boydii serotype 4 (strain Sb227)

Sub-pathway: N-acetyl-alpha-D-glucosamine 1-phosphate from alpha-D-glucosamine 6-phosphate (route II)
Step 2 of 2: Bifunctional protein GlmU, gene glmU (SBO_3757), UniProt Q31UN0, EC 2.7.7.23, 2.3.1.157
  alpha-D-glucosamine 1-phosphate + acetyl-CoA = N-acetyl-alpha-D-glucosamine 1-phosphate + CoA + H(+) [RHEA:13725]
  N-acetyl-alpha-D-glucosamine 1-phosphate + UTP + H(+) = UDP-N-acetyl-alpha-D-glucosamine + diphosphate [RHEA:13509]
  Cofactors: Mg(2+)
  Location: Cytoplasm
  Function: Catalyzes the last two sequential reactions in the de novo biosynthetic pathway for UDP-N-acetylglucosamine (UDP-GlcNAc). The C-terminal domain catalyzes the transfer of acetyl group from acetyl coenzyme A to glucosamine-1-phosphate (GlcN-1-P) to produce N-acetylglucosamine-1-phosphate (GlcNAc-1-P), which is converted into UDP-GlcNAc by the transfer of uridine 5-monophosphate (from uridine 5-triphosphate), a reaction catalyzed by the N-terminal domain.
  Evidence for the pathway: by sequence model

Sub-pathway: UDP-N-acetyl-alpha-D-glucosamine from N-acetyl-alpha-D-glucosamine 1-phosphate
Step 1 of 1: Bifunctional protein GlmU, gene glmU (SBO_3757), UniProt Q31UN0, EC 2.7.7.23, 2.3.1.157
  alpha-D-glucosamine 1-phosphate + acetyl-CoA = N-acetyl-alpha-D-glucosamine 1-phosphate + CoA + H(+) [RHEA:13725]
  N-acetyl-alpha-D-glucosamine 1-phosphate + UTP + H(+) = UDP-N-acetyl-alpha-D-glucosamine + diphosphate [RHEA:13509]
  Cofactors: Mg(2+)
  Location: Cytoplasm
  Evidence for the pathway: by sequence model

Pathway: UDP-N-acetyl-alpha-D-glucosamine biosynthesis (nucleotide-sugar biosynthesis) in Shigella boydii serotype 4 (strain Sb227).
